Target: OXT
Organism: Homo sapiens
Identifier: P01178
Protein name: Oxytocin-neurophysin 1 proprotein

Regulation collected from pathway and interaction resources:
ESR2 (Estrogen receptor beta) acts on OXT [HPRD, SPIKE; PMID 9501254, 8076833]
CAPRIN2 (Caprin-2) activates OXT [SIGNOR; PMID 35051932]
ESR1 (Estrogen receptor) acts on OXT [SPIKE; PMID 8076833]
PCSK2 (Neuroendocrine convertase 2) inhibits OXT [SIGNOR; PMID 11690596]
PCSK5 (Proprotein convertase subtilisin/kexin type 5) inhibits OXT [SIGNOR; PMID 11690596]
ESR1 (Estrogen receptor) represses transcription of OXT [DoRothEA-A, ExTRI, GOA, PAZAR, RegNetwork, SIGNOR, TFactS, TRED, TRRUST, DoRothEA confidence A; PMID 10411324, 12047722, 15842231, 19215399, 2108152, 6153132, 8076833, 9397958]
ESR2 (Estrogen receptor beta) induces transcription of OXT [DoRothEA-A, ExTRI, GEREDB, PAZAR, RegNetwork, SIGNOR, TRED, TRRUST, DoRothEA confidence A; PMID 10411324, 11574541, 12047722, 12834440, 22434086, 23515287, 6153132]
NR5A1 (Steroidogenic factor 1) induces transcription of OXT [ExTRI, GEREDB, NTNU.Curated, TFactS; PMID 8025562, 8108428, 8713954, 9607816]
NR2F1 (COUP transcription factor 1) represses transcription of OXT [ExTRI, GEREDB, PAZAR, TFactS; PMID 10601979, 8195142, 12047722]
NR2F2 (COUP transcription factor 2) represses transcription of OXT [ExTRI, GEREDB, TFactS, TFe, DoRothEA confidence A; PMID 8195142, 9343308, 9605516]
CREB3L1 (Cyclic AMP-responsive element-binding protein 3-like protein 1) induces transcription of OXT [SIGNOR; PMID 35051932]
NCOA3 (Nuclear receptor coactivator 3) regulates transcription of OXT [PAZAR; PMID 11574541]
NR2C2 (Nuclear receptor subfamily 2 group C member 2) induces transcription of OXT [ExTRI, GEREDB, PAZAR, TRRUST, DoRothEA confidence D; PMID 17054912]
RARA (Retinoic acid receptor alpha) induces transcription of OXT [SIGNOR, TFactS; PMID 6153132]
RARB (Retinoic acid receptor beta) induces transcription of OXT [SIGNOR; PMID 6153132]
RORA (Nuclear receptor ROR-alpha) induces transcription of OXT [ExTRI, GEREDB, TFactS; PMID 10601979]
THRA (Thyroid hormone receptor alpha) induces transcription of OXT [SIGNOR; PMID 6153132]
Binding partners, no direction known: NCK1 [DOMINO, SPIKE; PMID 17474147]

Intercellular roles and location: extracellular, intracellular, ligand, secreted
SIGNOR pathways: Oxytocin signaling